Palonosetron Drug Metabolism Action Pathway (PW144503)

Organism: Homo sapiens
Category: Drug Action

Compounds and other labels in the diagram:
Palonosetron